# Lascufloxacin hydrochloride (JAN)
KEGG drug D10772
Also called: Lasvic (TN)

Properties
Formula: C21H24F3N3O4. HCl
Exact mass: 475.1486
Mol weight: 475.89

Efficacy
Antibacterial

Targets
DNA gyrase
topoisomerase IV

Class
Antibacterial
DG01550  Quinolone
DG01549  Fluoroquinolone

Classification
Anatomical Therapeutic Chemical (ATC) classification > J ANTIINFECTIVES FOR SYSTEMIC USE > J01 ANTIBACTERIALS FOR SYSTEMIC USE > J01M QUINOLONE ANTIBACTERIALS > J01MA Fluoroquinolones > J01MA25 Lascufloxacin
Therapeutic category of drugs in Japan > 6  Agents against pathologic organisms and parasites > 62  Chemotherapeutics > 624  Synthetic antibacterials > 6241  Pyridonecarboxylic acids
Drug groups > Antibacterial > DG01550  Quinolone > DG01549  Fluoroquinolone
Drug classes > Antibacterial > DG01549  Fluoroquinolone
Antimicrobials > Antibacterials > Nucleic acid synthesis inhibitor > Fluoroquinolone
Antimicrobials abbreviations > Antibacterials > Nucleic acid synthesis inhibitor > Fluoroquinolone
New drug approvals in Europe [br08329.html] > European public assessment reports (EPAR) authorised medicine
New drug approvals in Japan [br08318.html] > Drugs with new active ingredients
New drug approvals in the USA, Europe and Japan [br08328.html] > Approval dates by FDA, EMA and PMDA

Comment
Fluoroquinolones
Therapeutic category: 6241
ATC code: J01MA25
Product: D10772<JP>

Cross-references
CAS: 1433857-09-0
PubChem: 312642101
